Organism: Homo sapiens

Subunits
Fibronectin (FN1, UniProt P02751). Anastellin binds fibronectin and induces fibril formation. This fibronectin polymer, named superfibronectin, exhibits enhanced adhesive properties. Both anastellin and superfibronectin inhibit tumor growth, angiogenesis and metastasis. Anastellin activates p38 MAPK and inhibits lysophospholipid signaling
Integrin alpha-5 (ITGA5, UniProt P08648). Integrin alpha-5/beta-1 is a receptor for fibronectin and fibrinogen. It recognizes the sequence R-G-D in its ligands. In case of HIV-1 infection, the interaction with extracellular viral Tat protein seems to enhance angiogenesis in Kaposi's sarcoma lesions.
Integrin beta-1 (ITGB1, UniProt P05556)
Protein-glutamine gamma-glutamyltransferase 2 (TGM2, UniProt P21980), EC 2.3.2.13. Catalyzes the cross-linking of proteins and the conjugation of polyamines to proteins.

Enzyme or complex: ITGA5-ITGB1-FN1-TGM2 complex